Thi-S (cpd28253) in ModelSEED biochemistry

formula C4H7N2O3R, charge 0; SMILES *[NH2+]CC(=O)NCC(=O)[O-]

Synonyms: C-terminal Gly-Gly residue; CysO-Sulfur-carrier-proteins; MPT-Synthase-small-subunits; TtuB-Sulfur-carrier-proteins; URM1; [CysO sulfur-carrier protein]; [ThiS]; a ThiS protein

MetaCyc CysO-Sulfur-carrier-proteins, MPT-Synthase-small-subunits, Thi-S; ChEBI 90778

Formed in:
- 1-deoxy-D-xylulose5-phosphate + Iminoglycine + Thiocarboxyadenylated-ThiS-Proteins <=> 2 H2O + H+ + 2-[(2R,5Z)-2-Carboxy-4-methylthiazol-5(2H)-ylidene]ethyl phosphate + Thi-S (rxn27289, EC 2.8.1.10)
- H2O + Precursor Z + 2 Thiocarboxylated-MPT-synthases <=> 4 H+ + Molybdopterin + 2 Thi-S (rxn41896, EC 2.8.1.12)
- H2O + ATP + Thiocarboxyadenylated-ThiS-Proteins + tRNA-containing-5Me-uridine54 <=> PPi + AMP + H+ + Thi-S + 5-Methyl-2-thiouracil54-in-tRNA (rxn44709, EC 2.8.1.15)
- H2O + ATP + 5-2-me-oxy-2-oxo-et-ur-34-tRNA + Thiocarboxyadenylated-ThiS-Proteins <=> PPi + AMP + H+ + Thi-S + mcm5s2U-34-tRNA (rxn47976)
- H2O + [CysO sulfur-carrier protein]-Gly-NH-CH2-C(O)-S-L-cysteine <=> H+ + L-Cysteine + Thi-S (rxn48087, EC 3.13.1.6)
- 1-deoxy-D-xylulose5-phosphate + Iminoglycine + a thiocarboxylated-[ThiS sulfur-carrier protein] <=> 2 H2O + H+ + 2-[(2R,5Z)-2-Carboxy-4-methylthiazol-5(2H)-ylidene]ethyl phosphate + Thi-S (rxn57556)
Consumed in:
- ATP + H+ + Thi-S <=> PPi + Adenylated-ThiS-Proteins (rxn25839, EC 2.7.7.73, 2.7.7.M15)
- ATP + H+ + Thi-S <=> PPi (rxn41183)
- ATP + H+ + Thi-S <=> PPi + Carboxyadenylated-MPT-synthases (rxn44628, EC 2.7.7.80)
- ATP + Donor-H2 + Sulfurated-Sulfur-Acceptors + Thi-S <=> PPi + AMP + Acceptor + Thiocarboxyadenylated-ThiS-Proteins + Unsulfurated-Sulfur-Acceptors (rxn48023)